MNXR171393: reaction in the MetaNetX namespace

Reaction: diphosphate (MNXM11) + H(+) (MNXM1) + AMP (MNXM728294) + 4-(2,4-dichlorophenoxy)butanoyl-L-glutamine (MNXM747058) = 4-(2,4-dichlorophenoxy)butanoate (MNXM34496) + L-glutamine (MNXM37) + ATP (MNXM3)
Mass and charge balanced.

The same reaction in each source database:
- Rhea 59868: 4-(2,4-dichlorophenoxy)butanoate + L-glutamine + ATP = 4-(2,4-dichlorophenoxy)butanoyl-L-glutamine + AMP + diphosphate + H(+)
